Pathway figure: Trueperella pyogenes pyolysin inhibits lipopolysaccharide-induced inflammatory response in endometrium stromal cells via autophagy- and ATF6-dependent mechanism
Paper: Trueperella pyogenes pyolysin inhibits lipopolysaccharide-induced inflammatory response in endometrium stromal cells via autophagy- and ATF6-dependent mechanism. Maozhen Qi, et al. Braz J Microbiol. 2021 Jun;52(2):939-952. PMC8105434, F8
Automatic matches of the figure's words to Homo sapiens gene names (unchecked): IL1B, ATF6, NLRP3

Caption: Schematic model delineating the pathway of the responsiveness of the cells to rPLO regulated by ATF6 and autophagy
